Relations of Homo sapiens UCK2 in HumanCyc, through Pathway Commons
The pairs below are inferred automatically from reactions and complexes. Any citations are for those, not for the pair itself.

UCK2 catalyses a step that precedes the step catalysed by CMPK1 [PMID 8812458, 10462544, 11306702, 11912132, 12199906]; CMPK2 [PMID 11306702].
UCK2 controls consumption of cytidine [PMID 195585, 11306702, 12199906, 14609716, 15130468].
UCK2 controls production of cytidine 5'-monophosphate(2-) [PMID 195585, 11306702, 12199906, 14609716, 15130468].